An enzyme

## Reaction
* N-[(2S)-2-amino-2-carboxyethyl]-L-glutamate + NAD+ + H2O = 2-oxoglutarate + L-2,3-diaminopropanoate + NADH + H+

## Reactions in KEGG
* N-[(2S)-2-Amino-2-carboxyethyl]-L-glutamate + NAD+ + H2O <=> 2-Oxoglutarate + L-2,3-Diaminopropanoate + NADH + H+ (R11655)

## Substrates
* N-[(2S)-2-amino-2-carboxyethyl]-L-glutamate; NAD+; H2O

## Products
* 2-oxoglutarate; L-2,3-diaminopropanoate; NADH; H+

## Pathways
* Biosynthesis of various other secondary metabolites (map00997)
* Biosynthesis of various antibiotics (map00998)
* Metabolic pathways (map01100)
* Biosynthesis of secondary metabolites (map01110)

The enzyme described above: N-[(2S)-2-amino-2-carboxyethyl]-L-glutamate dehydrogenase
EC 1.5.1.51
Class: Oxidoreductases > Acting on the CH-NH group of donors > With NAD+ or NADP+ as acceptor
Systematic name: N-[(2S)-2-amino-2-carboxyethyl]-L-glutamate:NAD+ dehydrogenase (L-2,3-diaminopropanoate-forming)
Also called: SbnB

## Comment
* The enzyme, characterized from the bacterium Staphylococcus aureus, is involved in the biosynthesis of the siderophore staphyloferrin B.

## Orthologs
* N-[(2S)-2-amino-2-carboxyethyl]-L-glutamate dehydrogenase (sbnB, K21721)

## History
* EC 1.5.1.51 created 2017

## References
* Beasley FC et al. Mutation of L-2,3-diaminopropionic acid synthase genes blocks staphyloferrin B synthesis in Staphylococcus aureus. BMC Microbiol 11:199 (2011) PMID:21906287
* Kobylarz MJ et al. Synthesis of L-2,3-diaminopropionic acid, a siderophore and antibiotic precursor. Chem Biol 21:379-88 (2014) PMID:24485762
